Compound: 5S,8R-DiHODE
KEGG compound C20186
Also called: (5S,8R)-DiHODE; (5S,8R,9Z,12Z)-5,8-Dihydroxyoctadeca-9,12-dienoate

## Properties
  Formula: C18H32O4
  Exact mass: 312.2301
  Mol weight: 312.44

## Reactions
  8(R)-HPODE <=> 5S,8R-DiHODE (R09905, EC 5.4.4.5)

## Pathways
  Linoleic acid metabolism (map00591)

## Cross-references
  PubChem: 163311929
